MNXR202789: reaction in the MetaNetX namespace

Reaction: 9-hydroxy-octadecanoate (MNXM104659) + a 1,2-diacyl-sn-glycerol (MNXM1108364) = 9-(acyloxy)-octadecanoate (MNXM1561309) + a 1-acyl-sn-glycerol (MNXM733606)
Not balanced or not checked.
Compounds:
- 9-hydroxy-octadecanoate (MNXM104659; chebi:136286), C18H35O3, charge -1, SMILES CCCCCCCCCC(O)CCCCCCCC(=O)[O-]
- a 1,2-diacyl-sn-glycerol (MNXM1108364; chebi:17815), C5H6O5*2, charge 0, SMILES [*]C(=O)OC[C@H](CO)OC([*])=O
- 9-(acyloxy)-octadecanoate (MNXM1561309; chebi:228230), C19H34O4*, charge -1, SMILES [*]C(=O)OC(CCCCCCCCC)CCCCCCCC(=O)[O-]
- a 1-acyl-sn-glycerol (MNXM733606; chebi:64683), C4H7O4*, charge 0, SMILES [*]C(=O)OC[C@@H](O)CO

The same reaction in each source database:
- Rhea 77991: 9-hydroxy-octadecanoate + a 1,2-diacyl-sn-glycerol = 9-(acyloxy)-octadecanoate + a 1-acyl-sn-glycerol
